Nonachlazine
Homo sapiens, Comparative Toxicogenomics Database, MeSH D009628

Nonachlazine results in decreased activity of protein:
- KCNH2 (PMID 28551711)
